Relations of Homo sapiens DHX58 in Comparative Toxicogenomics Database, through Pathway Commons
Pathway Commons computed the links between genes from records about chemicals. Many just mean that two genes share a chemical or a treatment in the cited papers.

DHX58 has its expression controlled by INS [PMID 28628672]; NOG [PMID 27188386].
DHX58 is affected by 17beta-estradiol [PMID 21185374]; 3-isobutyl-1-methyl-7H-xanthine [PMID 28628672]; Arsenic [PMID 25304211]; CGP 52608 [PMID 28238834]; Licochalcone B [PMID 33647349]; N,N,N',N'-tetrakis(2-pyridylmethyl)ethylenediamine [PMID 12756304]; S-(1,2-dichlorovinyl)-L-cysteine [PMID 35811015]; acrylamide [PMID 32763439]; aldehyde [PMID 25014914]; all-trans-retinoic acid [PMID 23830798, 33167477]; alpha phellandrene [PMID 25075043]; aristolochic acid A [PMID 33212167]; benzo[a]pyrene [PMID 27901495]; bisphenol F [PMID 28628672]; butanal [PMID 26079696]; cisplatin [PMID 27594783]; copper(II) oxide [PMID 22077320]; dexamethasone [PMID 28628672]; dorsomorphin [PMID 27188386]; doxorubicin [PMID 29803840]; entinostat [PMID 26272509, 27188386]; fonofos [PMID 22847954]; indometacin [PMID 28628672]; lipopolysaccharide [PMID 24056979, 25890327, 35811015]; nickel atom [PMID 24768652].
DHX58 is affected by paracetamol [PMID 29067470]; parathion [PMID 22847954]; pentanal [PMID 26079696]; propanal [PMID 26079696]; terbufos [PMID 22847954]; triclosan [PMID 30510588]; urethane [PMID 28818685]; valproic acid [PMID 28001369, 29154799]; zinc sulfate [PMID 12756304].
DHX58 is in a complex with RORA.